Organism: Homo sapiens

Ligands in cell-cell communication lists:
WNT1 (Proto-oncogene Wnt-1): listed by CellPhoneDB v5; Signaling by WNT; ligand-receptor; PMID 24532711
WNT10A (Protein Wnt-10a): listed by CellPhoneDB v5; Signaling by WNT; ligand-receptor; PMID 28733458
WNT11 (Protein Wnt-11): listed by CellPhoneDB v5; Signaling by WNT; ligand-receptor; PMID 24532711
WNT16 (Protein Wnt-16): listed by CellPhoneDB v5; Signaling by WNT; ligand-receptor; PMID 24532711
WNT2 (Protein Wnt-2): listed by CellPhoneDB v5; Signaling by WNT; ligand-receptor; PMID 24532711
WNT2B (Protein Wnt-2b): listed by CellPhoneDB v5; Signaling by WNT; ligand-receptor; PMID 24532711
WNT3 (Proto-oncogene Wnt-3): listed by CellPhoneDB v5; Signaling by WNT; ligand-receptor; PMID 24532711
WNT3A (Protein Wnt-3a): listed by CellPhoneDB v5; Signaling by WNT; ligand-receptor; PMID 24532711
WNT4 (Protein Wnt-4): listed by CellPhoneDB v5; Signaling by WNT; ligand-receptor; PMID 24532711
WNT5A (Protein Wnt-5a): listed by CellPhoneDB v5; Signaling by WNT; ligand-receptor; PMID 24532711
WNT5B (Protein Wnt-5b): listed by CellPhoneDB v5; Signaling by WNT; ligand-receptor; PMID 24532711
WNT6 (Protein Wnt-6): listed by CellPhoneDB v5; Signaling by WNT; ligand-receptor; PMID 24532711
WNT7A (Protein Wnt-7a): listed by CellPhoneDB v5; Signaling by WNT; ligand-receptor; PMID 24532711
WNT7B (Protein Wnt-7b): listed by CellPhoneDB v5; Signaling by WNT; ligand-receptor; PMID 24532711
WNT8A (Protein Wnt-8a): listed by CellPhoneDB v5; Signaling by WNT; ligand-receptor; PMID 24532711
WNT8B (Protein Wnt-8b): listed by CellPhoneDB v5; Signaling by WNT; ligand-receptor; PMID 24532711
WNT9A (Protein Wnt-9a): listed by CellPhoneDB v5; Signaling by WNT; ligand-receptor; PMID 24532711
WNT9B (Protein Wnt-9b): listed by CellPhoneDB v5; Signaling by WNT; ligand-receptor; PMID 24532711

Receptor: LRP5+FZD7